Biotin biosynthesis in Sodalis glossinidius (strain morsitans)

Class: Cofactor biosynthesis

Member: 8-amino-7-oxononanoate synthase, gene bioF (SG0904), UniProt Q2NUJ6, EC 2.3.1.47
  6-carboxyhexanoyl-[ACP] + L-alanine + H(+) = (8S)-8-amino-7-oxononanoate + holo-[ACP] + CO2 [RHEA:42288]
  Cofactors: pyridoxal 5'-phosphate
  Evidence for the pathway: by sequence model
Member: Pimeloyl-[acyl-carrier protein] methyl ester esterase, gene bioH (SG2324), UniProt Q2NQH6, EC 3.1.1.85
  6-carboxyhexanoyl-[ACP] methyl ester + H2O = 6-carboxyhexanoyl-[ACP] + methanol + H(+) [RHEA:42700]
  Location: Cytoplasm
  Function: The physiological role of BioH is to remove the methyl group introduced by BioC when the pimeloyl moiety is complete. It allows to synthesize pimeloyl-ACP via the fatty acid synthetic pathway through the hydrolysis of the ester bonds of pimeloyl-ACP esters.
  Evidence for the pathway: by sequence model

Sub-pathway: biotin from 7,8-diaminononanoate
Step 2 of 2: Biotin synthase, gene bioB (SG0903), UniProt Q2NUJ7, EC 2.8.1.6
  (4R,5S)-dethiobiotin + (sulfur carrier)-SH + 2 reduced [2Fe-2S]-[ferredoxin] + 2 S-adenosyl-L-methionine = (sulfur carrier)-H + biotin + 2 5'-deoxyadenosine + 2 L-methionine + 2 oxidized [2Fe-2S]-[ferredoxin] [RHEA:22060]
  Cofactors: [4Fe-4S] cluster, [2Fe-2S] cluster
  Function: Catalyzes the conversion of dethiobiotin (DTB) to biotin by the insertion of a sulfur atom into dethiobiotin via a radical-based mechanism.
  Evidence for the pathway: by sequence model
